EC 6.2.1.12: 4-coumarate-CoA ligase (BRENDA) (part 6 of 7)
Reaction: ATP + 4-coumarate + CoA = AMP + diphosphate + 4-coumaroyl-CoA

Variants:
- construction of chimeric proteins consisting of fragments of isoforms 4CL1 and 4CL2; Arabidopsis thaliana [Ehlting 2001]
- construction of hybrid enzymes using different portions of isoforms 4CL1-4CL3, some of the constructed proteins were found to be inactive; Glycine max [Lindermayr 2003]
- domain exchange experiments with gramicidine synthetase from Bacillus brevis; Arabidopsis thaliana [Schneider 2003]
- expression of artificial zinc finger chimeras, e.g. transgenic lines expressing chimeras with the KOX/KRAB repression domain or the VP16 activation domain, regulates the enzyme in positive and negative manner, repression of gene 4CL1 results in reduced lignin production and severely diminished lignin distribution, while enzyme upregulation causes an increase in lignin content and ectopic lignin distribution by plant stems; Arabidopsis thaliana [Sanchez 2006]
- generation of ethyl methyl sulfate mutagenized populations of At4CL1-GUS and At4CL2-GUS transgenic lines, DNA methylation of the proximal promoter sequences of the transgene only in the mutant lines, while silencing in the seedlings of the At4CL1-GUS lines is root-specific in seedlings, it affects all organs in the At4CL2-GUS lines, analysis of endogenous 4CL expression in epimutant lines, and phenotype analysis, overview; Arabidopsis thaliana [Soltani 2006a]
- interactions of the Q274H mutation with other mutants, overview; Solanum lycopersicum [Alberstein 2012]
- transient silencing of the OS4CL gene in planta by RNA interference; Ocimum tenuiflorum [Rastogi 2013]
- A251S (the mutant enzyme shows a lower binding affinity and catalytic efficiency than the wild type enzyme); Plagiochasma appendiculatum [Gao 2015]
- A251S/M247Y (the mutant enzyme shows a lower binding affinity and catalytic efficiency than the wild type enzyme); Plagiochasma appendiculatum [Gao 2015]
- C403A (activity reduced to 45% of wild-type level, no effect on Km values for ATP and caffeate); Arabidopsis thaliana [Stuible 2000]
- E340A (4CL1-mutant, activity almost completely abolished); Glycine max [Lindermayr 2003]
- E401Q (activity reduced to 21% of wild-type level, no effect on Km values for ATP and caffeate); Arabidopsis thaliana [Stuible 2000]
- F239A (site-directed mutagenesis, the mutant strain produces more naringenin chalcone compared to the wild-type); Solanum lycopersicum [Alberstein 2012]
- F239N (site-directed mutagenesis, the mutant strain produces more naringenin chalcone compared to the wild-type); Solanum lycopersicum [Alberstein 2012]
- F239R (site-directed mutagenesis, the mutant strain produces more naringenin chalcone compared to the wild-type); Solanum lycopersicum [Alberstein 2012]
- F239S (site-directed mutagenesis, the mutant shows increased activity in vivo, and in vitro with coumaric acid, but reduced activity with ferulic acid compared to the wild-type enzyme. The mutant strain produces more naringenin chalcone compared to the wild-type); Solanum lycopersicum [Alberstein 2012]
- F269G (site-directed mutagenesis, the mutant strain produces less naringenin chalcone compared to the wild-type); Solanum lycopersicum [Alberstein 2012]
- F269I (site-directed mutagenesis, the mutant strain produces less naringenin chalcone compared to the wild-type); Solanum lycopersicum [Alberstein 2012]
- F269L (site-directed mutagenesis, the mutant strain produces more naringenin chalcone compared to the wild-type, loss of feedback inhibition by naringenin); Solanum lycopersicum [Alberstein 2012]
- F269L/K415T (site-directed mutagenesis, the mutant shows increased activity in vivo, and in vitro with coumaric acid, but reduced activity with ferulic acid compared to the wild-type enzyme); Solanum lycopersicum [Alberstein 2012]
- F269V (site-directed mutagenesis, the mutant strain produces less naringenin chalcone compared to the wild-type); Solanum lycopersicum [Alberstein 2012]
- G333A (4CL1-mutant, activity almost completely abolished); Glycine max [Lindermayr 2003]
- G337A (4CL1-mutant, activity almost completely abolished); Glycine max [Lindermayr 2003]
- G342A (4CL1-mutant, activity almost completely abolished); Glycine max [Lindermayr 2003]
- H237A (the mutant shows reduced activity compared to the wild type enzyme); Nicotiana tabacum [Li 2015b]
- I346A (4CL1-mutant, very low activity with all substrates); Glycine max [Lindermayr 2003]
- K197A (the mutant shows reduced activity compared to the wild type enzyme); Nicotiana tabacum [Li 2015b]
- K211S (activity reduced to 2.7% of wild-type level); Arabidopsis thaliana [Stuible 2000]
- K320A (new substrate specificity, accepts ferulate as substrate); Arabidopsis thaliana [Stuible 2001]
- K320L (new substrate specificity, accepts ferulate as substrate); Arabidopsis thaliana [Stuible 2001]
- K441A (inactive); Nicotiana tabacum [Li 2015b]
- K443A (the mutant shows reduced activity compared to the wild type enzyme); Nicotiana tabacum [Li 2015b]
- K445T (activity reduced to 0.2% of wild-type level); Arabidopsis thaliana [Stuible 2000]
- K457S (activity reduced to 4% of wild-type level); Arabidopsis thaliana [Stuible 2000]
- K526A (inactive); Nicotiana tabacum [Li 2015b]
- K540N (no activity); Arabidopsis thaliana [Stuible 2000]
- L344A (4CL1-mutant, activity almost completely abolished); Glycine max [Lindermayr 2003]
- L356A (only little effect on activity); Arabidopsis thaliana [Schneider 2003]
- M247Y (the catalytic efficiency of, 4-coumaric, caffeic and dihydro-4-coumaric acids are higher in the mutant than in the wild type enzyme); Plagiochasma appendiculatum [Gao 2015]
- M293A (new substrate specificity, accepts ferulate as substrate); Arabidopsis thaliana [Stuible 2001]
- M293A/V294L (substitution of valine decreases Km for ferulate 2-3fold compared to single methionine substitution mutant); Arabidopsis thaliana [Stuible 2001]
- M293F (no reaction with ferulate, increases Km for caffeate); Arabidopsis thaliana [Stuible 2001]
- M293P (new substrate specificity, accepts ferulate as substrate); Arabidopsis thaliana [Stuible 2001]
- M293P/K320L (effectively uses ferulate as substrate, changes in Km for all substrates); Arabidopsis thaliana [Schneider 2003]
- M293P/K320L (strongly affects Km for all substrates, capable in using ferulate, capable in adenosine 5'-tetraphosphate formation at 10fold higher rate than wild type enzyme); Arabidopsis thaliana [Pietrowska-Borek 2003]
- M293P/V294M (substitution of valine decreases Km for ferulate 2-3fold compared to single methionine substitution mutant); Arabidopsis thaliana [Stuible 2001]
- M293W (no reaction with ferulate); Arabidopsis thaliana [Stuible 2001]
- M293Y (no reaction with ferulate, increases Km for caffeate); Arabidopsis thaliana [Stuible 2001]
- M338A (4CL1-mutant, activity almost completely abolished); Glycine max [Lindermayr 2003]
- M344A (the mutant shows reduced activity compared to the wild type enzyme); Nicotiana tabacum [Li 2015b]
- M348A (4CL1-mutant, activity almost completely abolished); Glycine max [Lindermayr 2003]
- N256A/M293P/K320L (effectively uses ferulate and cinnamate as substrates, 10fold reduced activity with caffeate); Arabidopsis thaliana [Schneider 2003]
- P285A (4CL1-mutant, very low activity with all substrates); Glycine max [Lindermayr 2003]
- P286A (4CL1-mutant, minor changes in activity); Glycine max [Lindermayr 2003]
- P343A (4CL1-mutant, very low activity with all substrates); Glycine max [Lindermayr 2003]
- Q274D (site-directed mutagenesis, the mutant strain produces less naringenin chalcone compared to the wild-type); Solanum lycopersicum [Alberstein 2012]
- Q274D (site-directed mutagenesis, the mutant strain produces more naringenin chalcone compared to the wild-type); Solanum lycopersicum [Alberstein 2012]
- Q274E (site-directed mutagenesis, the mutant strain produces less naringenin chalcone compared to the wild-type); Solanum lycopersicum [Alberstein 2012]
- Q274G (site-directed mutagenesis, the mutant strain produces more naringenin chalcone compared to the wild-type); Solanum lycopersicum [Alberstein 2012]
- Q274H (site-directed mutagenesis, the mutant shows increased activity in vivo, and in vitro with coumaric acid, but reduced activity with ferulic acid compared to the wild-type enzyme, loss of feedback inhibition by naringenin, the mutant strain produces more naringenin chalcone compared to the wild-type); Solanum lycopersicum [Alberstein 2012]
- Q274S (site-directed mutagenesis, the mutant strain produces less naringenin chalcone compared to the wild-type); Solanum lycopersicum [Alberstein 2012]
- Q334A (4CL1-mutant, very low activity with all substrates); Glycine max [Lindermayr 2003]
- R435A (the mutant shows reduced activity compared to the wild type enzyme); Nicotiana tabacum [Li 2015b]
- R449Q (activity reduced to 3% of wild-type level, Km values significantly increased); Arabidopsis thaliana [Stuible 2000]
- T193A (the mutant shows reduced activity compared to the wild type enzyme); Nicotiana tabacum [Li 2015b]
- T331A (4CL1-mutant, minor changes in activity); Glycine max [Lindermayr 2003]
- T336A (the mutant shows reduced activity compared to the wild type enzyme); Nicotiana tabacum [Li 2015b]
- T339A (4CL1-mutant, activity almost completely abolished); Glycine max [Lindermayr 2003]
- V186A (site-directed mutagenesis, the mutant strain produces more naringenin chalcone compared to the wild-type); Solanum lycopersicum [Alberstein 2012]
- V186G (site-directed mutagenesis, the mutant shows highly increased activity in vivo, and in vitro with coumaric acid, but reduced activity with ferulic acid compared to the wild-type enzyme. The mutant strain produces highly increased naringenin chalcone content compared to the wild-type); Solanum lycopersicum [Alberstein 2012]
- V186I (site-directed mutagenesis, the mutant strain produces highly increased naringenin chalcone content compared to the wild-type); Solanum lycopersicum [Alberstein 2012]
- V186I/V187L (site-directed mutagenesis, the mutant shows increased activity in vivo, and in vitro with coumaric acid compared to the wild-type enzyme, but no activity with ferulic acid); Solanum lycopersicum [Alberstein 2012]
- V186L (site-directed mutagenesis, the mutant strain produces more naringenin chalcone compared to the wild-type); Solanum lycopersicum [Alberstein 2012]
- V235M/A325G (site-directed mutagenesis, highly unstable inactive mutant); Solanum lycopersicum [Alberstein 2012]
- V284A (4CL1-mutant, minor changes in activity); Glycine max [Lindermayr 2003]
- V294L (slightly reduced activity with caffeate, no activity with ferulate); Arabidopsis thaliana [Stuible 2001]
- V294M (slightly reduced activity with caffeate, no activity with ferulate); Arabidopsis thaliana [Stuible 2001]
- V355A (strongly reduced activity); Arabidopsis thaliana [Schneider 2003]
- V355A/L356A (strongly reduced activity); Arabidopsis thaliana [Schneider 2003]
- V388del (deletion of V338 residues in isoform 4CL1 results in activity towards sinapate); Populus tomentosa [Rao 2015]
- Y236F (the mutant of isoform 4CL2 exhibits high substrate catalytic efficiency for 4-coumarate but very low substrate affinities and specificities for caffeate and ferulate); Populus tomentosa [Rao 2015]
- Y239A (the mutant shows reduced activity compared to the wild type enzyme); Nicotiana tabacum [Li 2015b]
- Y239F (the mutant shows reduced activity compared to the wild type enzyme); Nicotiana tabacum [Li 2015b]
- Y336A (4CL1-mutant, activity almost completely abolished); Glycine max [Lindermayr 2003]

Subunits:
- homology modeling; Solanum lycopersicum [Alberstein 2012]
- x * 50920, calculated from amino acid sequence; Plagiochasma appendiculatum [Gao 2015]
- x * 59500, about, isozyme Sa4CL1, sequence calculation; Sorbus aucuparia [Gaid 2011]
- x * 59560, sequence calculation; Hibiscus cannabinus [Chowdhury 2013]
- x * 60000, SDS-PAGE; Acetobacterium woodii [Hess 2011]
- x * 60100, about, isozyme Sa4CL2, sequence calculation; Sorbus aucuparia [Gaid 2011]
- x * 62000, SDS-PAGE; Robinia pseudoacacia [Hamada 2004]
- x * 62384, calculated from amino acid sequence, isozyme 4CL1; Ruta graveolens [Endler 2008]
- x * 62480, recombinant N-terminally His6-tagged enzyme, SDS-PAGE; Ocimum tenuiflorum [Rastogi 2013]
- x * 65000, isozyme 4CL1, SDS-PAGE; Physcomitrium patens [Silber 2008]
- x * 66200, about, isozyme Sa4CL3, sequence calculation; Sorbus aucuparia [Gaid 2011]
- x * 80000, thioredoxin-, His- and S-tagged enzyme, SDS-PAGE; Plagiochasma appendiculatum [Gao 2015]
- x * 86000, recombinant enzyme, SDS-PAGE; Oryza sativa [Lee 2007]
- monomer (1 * 63000, SDS-PAGE); Picea abies [Lhderitz 1982]

Molecular weight:
- 40000 Da (gel filtration); Erythrina crista-galli [Kutsuki 1982]
- 41000 Da (gel filtration); Populus x canadensis [Grand 1983]
- 50000 Da (gel filtration); Centaurium erythraea [Barillas 1997]
- 55000 Da (gel filtration); Glycine max, Forsythia suspensa [Lindl 1973, Gross 1974]
- 57000 Da (gel filtration); Picea abies, Salix babylonica [Lhderitz 1982, Feutry 1984b]
- 59500 Da (x * 59500, about, isozyme Sa4CL1, sequence calculation); Sorbus aucuparia [Gaid 2011]
- 59560 Da (x * 59560, sequence calculation); Hibiscus cannabinus [Chowdhury 2013]
- 60000 Da (SDS-PAGE); Populus trichocarpa x Populus deltoides [Allina 1998]
- 60000 Da (x * 60000, SDS-PAGE); Acetobacterium woodii [Hess 2011]
- 60100 Da (x * 60100, about, isozyme Sa4CL2, sequence calculation); Sorbus aucuparia [Gaid 2011]
- 62000 Da (x * 62000, SDS-PAGE); Robinia pseudoacacia [Hamada 2004]
- 62380 Da (calculated from amino acid sequence, isozyme 4CL1); Ruta graveolens [Endler 2008]
- 62384 Da (x * 62384, calculated from amino acid sequence, isozyme 4CL1); Ruta graveolens [Endler 2008]
- 62480 Da (x * 62480, recombinant N-terminally His6-tagged enzyme, SDS-PAGE); Ocimum tenuiflorum [Rastogi 2013]
- 63000 Da (1 * 63000, SDS-PAGE); Picea abies [Lhderitz 1982]
- 64000 Da; Pinus taeda [Voo 1995]
- 64000 Da (SDS-PAGE, isozyme 4CL3); Physcomitrium patens [Silber 2008]
- 65000 Da (SDS-PAGE, isozyme 4CL1); Physcomitrium patens [Silber 2008]
- 65000 Da (SDS-PAGE, isozyme 4CL2); Physcomitrium patens [Silber 2008]
- 66000 Da (SDS-PAGE); Arabidopsis thaliana [Ehlting 1999]
- 66200 Da (x * 66200, about, isozyme Sa4CL3, sequence calculation); Sorbus aucuparia [Gaid 2011]
- 67000 Da (gel filtration); Petroselinum crispum [Knobloch 1977]
- 75000 Da (also 2 small peaks with MW 20000 are detected, 2 isoenzymes, which differ in ionic properties and substrate specificity can exist in two or three molecular weight forms. There is evidence that theses forms are under certain circumstances interconcertible, gel filtration); Pisum sativum [Wallis 1977]
- 86000 Da (x * 86000, recombinant enzyme, SDS-PAGE); Oryza sativa [Lee 2007]

pH optimum:
- 6-8; Acetobacterium woodii [Hess 2011]
- 6-8 (adenosine 5' tetraphosphate formation); Arabidopsis thaliana [Pietrowska-Borek 2003]
- 6.5; Centaurium erythraea, Sorbus aucuparia [Barillas 1997, Gaid 2011]
- 7; Salix babylonica [Feutry 1984b]
- 7 (ATP-diphosphate exchange reaction); Forsythia suspensa [Gross 1974]
- 7-8 (ATP-diphosphate exchange); Petroselinum crispum [Knobloch 1977]
- 7.2-7.6; Erythrina crista-galli [Kutsuki 1982]
- 7.3 (formation of feruloyl-CoA); Forsythia suspensa [Gross 1974]
- 7.5; Picea abies, Sorbus aucuparia [Lhderitz 1982, Gaid 2011]
- 7.5 (assay at); Fragaria x ananassa, Lonicera japonica, Ocimum tenuiflorum, Ocimum basilicum, Oryza sativa [Cao 2010, Yuan 2014, Rastogi 2013, Gui 2011]
- 7.5-8; Polyporus hispidus [Vance 1975]
- 7.6-8 (Tris-HCl or sodium-potassium phosphate buffer); Populus x canadensis [Grand 1983]
- 7.7 (formation of 4-coumaroyl-CoA, isoenzyme 2); Glycine max [Knobloch 1975]
- 7.8 (assay at); Nicotiana tabacum, Pueraria montana var. lobata, Solanum lycopersicum [Yun 2006, Li 2014, Alberstein 2012]
- 7.8-8 (formation of 4-coumaroyl-CoA); Petroselinum crispum [Knobloch 1977]
- 8.3 (formation of 4-coumaroyl-CoA, isoenzyme 1); Glycine max [Knobloch 1975]
- 8.5; Glycine max [Lindl 1973]
- 8.9 (assay at); Vitis vinifera [Chen 2006]

pH range:
- 4.5-9 (half maximal activity, adenosine 5' tetraphosphate foormation); Arabidopsis thaliana [Pietrowska-Borek 2003]
- 6.2-8 (half-maximum activity at pH 6.2 and 8); Salix babylonica [Feutry 1984b]
- 6.8-7.5 (6.8: about 80% of maximal activity, 7.5: maximal activity); Picea abies [Lhderitz 1982]
- 7-8.5 (the activity is greatly reduced below pH 7.0 and above pH 8.5); Polyporus hispidus [Vance 1975]
- 7.2-9.5 (about 55% of maximal activity at pH 7.2 and 9.5); Glycine max [Lindl 1973]

Temperature optimum:
- 22 °C (assay at room temperature); Pueraria montana var. lobata, Ocimum basilicum [Li 2014, Rastogi 2013]
- 22-30 °C (assay at); Ocimum tenuiflorum [Rastogi 2013]
- 25-40 °C; Acetobacterium woodii [Hess 2011]
- 30 °C; Centaurium erythraea, Glycine max, Sorbus aucuparia [Barillas 1997, Lindl 1973, Gaid 2011]
- 30 °C (assay at); Nicotiana tabacum, Oryza sativa, Solanum lycopersicum [Yun 2006, Sun 2013, Alberstein 2012]
- 35 °C; Petroselinum crispum [Knobloch 1977]
- 37 °C; Sorbus aucuparia [Gaid 2011]
- 40 °C (assay at); Vitis vinifera [Chen 2006]

Temperature range:
- 20-40 °C (20°C: about 70% of maximal activity, 40°C: about 80% of maximal activity); Glycine max [Lindl 1973]

pI:
- 5.5 (sequence calculation); Sorbus aucuparia [Gaid 2011]
- 5.6 (sequence calculation); Sorbus aucuparia [Gaid 2011]
- 5.8 (calculated from amino acid sequence, isozyme 4CL1); Ruta graveolens [Endler 2008]
- 6.58 (sequence calculation); Hibiscus cannabinus [Chowdhury 2013]
- 9.7 (calculated from amino acid sequence); Plagiochasma appendiculatum [Gao 2015]

pH stability:
- 6-8.5 (stable); Forsythia suspensa [Gross 1974]

Thermal stability:
- 47 °C (rapid inactivation); Forsythia suspensa [Gross 1974]

Stability:
- 30% glycerol or 15% ethylene glycol stabilizes; Populus x canadensis [Grand 1983]
- complete stabilization in presence of 30% glycerol or 30% ethylene glycol; Petroselinum crispum [Knobloch 1977]
- purified enzyme is very labile, no stabilizer found; Populus trichocarpa x Populus deltoides [Allina 1998]
- sucrose stabilizes; Petroselinum crispum [Knobloch 1977]

Storage:
- -20°C, 10 mM sodium/potassium phosphate, pH 7.0, 42 mM mercaptoethanol, 20% ethyleneglycol, stable for several months; Picea abies [Lhderitz 1982]
- -20°C, 10% or 30% glycerol, or 10% ethylene glycol, stable for 10 days; Erythrina crista-galli [Kutsuki 1982]
- -20°C, 50% glycerol; Forsythia suspensa [Gross 1974]
- -20°C, several weeks without significant loss of activity; Glycine max [Lindl 1973]
- -20°C, stable for 2 or 3 months, crude enzyme extract; Populus sp. [Meng 1997]
- 1°C, after two days decrease in enzyme activity; Fragaria x ananassa [Cao 2010]
- complete loss of activity in crude enzyme extract after 4 days at 4-6°C. 0.92 M sucrose can reduce the loss of activity to 20%. Complete stabilization in presence of 30% glycerol or 30% ethylene glycol; Petroselinum crispum [Knobloch 1977]
- crude enzyme preparation is unstable in buffered aqueous solution at temperatures at or above 0°C; Glycine max [Knobloch 1975]
- stable for several weeks at -20°C or two days at 0°C, in 0.1 M Tris-HCl buffer, pH 7.5, 30% glycerol or 15% ethylene glycol; Populus x canadensis [Grand 1983]

Organic solvents:
- Ethylene glycol (30% ethylene glycol stabilizes. Loss of activity after 7 days is reduced from 80% to about 25%); Glycine max [Knobloch 1975]
- Glycerol (30% glycerol stabilizes. Loss of activity after 7 days is reduced from 80% to about 25%); Glycine max [Knobloch 1975]

Crystal structure:
- isoform 4CL2 in complex with Mg2+ and ATP or with AMP and coenzyme A or with three different hydroxycinnamate-AMP intermediates: 4-coumaroyl-AMP, caffeoyl-AMP, and feruloyl-AMP, hanging drop vapor diffusion method, using 20% (w/v) PEG 3350 and 0.2 M potassium nitrate or 4.4% (w/v) PEG 8000, 0.08 M sodium cacodylate (pH 6.5), 0.16 M calcium acetate, and 20% (v/v) glycerol or 25.5% (w/v) PEG 8000, 0.085 M sodium cacodylate (pH 6.5), 0.17 M sodium acetate, and 15% (v/v) glycerol or 25% (w/v) PEG 3350, 0.2 M ammonium acetate, and 0.1 M Tris (pH 8.5); Nicotiana tabacum [Li 2015b]

Cloning:
- 60-66% sequence identity with 4-coumarate:CoA ligase sequences from herbaceous angiosperms; Pinus taeda [Voo 1995]
- a binary vector containing Pto4CL1p promoter fused with 4CL1 gene is transferred into tobacco. The activity of the 4CL1 enzyme doubles in the stems of transgenic tobacco but does not increase in the leaves. The content of lignin is increased 25% in the stem but there is no increase in the leaves of transgenic tobacco; Populus tomentosa [Lu 2004]
- cloning of 4CL, encoded by a family of four genes 4CL1-4CL4; Arabidopsis thaliana [Soltani 2006b]
- DNA and amino acid sequence determination and analysis, genotyping and phylogenetic analysis; Lonicera japonica [Yuan 2014]
- DNA and amino acid sequence determination and analysis, phylogenetic analysis, expression in Escherichia coli strain BL21(DE3)/pET28a, subcloning in Escherichia coli strain M15; Pueraria montana var. lobata [Li 2014]
- DNA and amino acid sequence determination and analysis, phylogenetic analysis, expression in Escherichia coli strain BL21(DE3)/pQE30, subcloning in Escherichia coli strain M15; Pueraria montana var. lobata [Li 2014]
- DNA and amino acid sequence determination and analysis, sequence comparisons; Ocimum basilicum, Agastache rugosa [Rastogi 2013]
- DNA and amino acid sequence determination and analysis, sequence comparisons, phylogenetic analysis, quantitative real-time PCR expression analysis; Hibiscus cannabinus [Chowdhury 2013]
- DNA and amino acid sequence determination and analysis, sequence comparisons, transient expression of OS4CL-GFP-fusion protein in Arabidopsis thaliana protoplast cytosol, expression of N-terminally His6-tagged OS4CL in Escherichia coli; Ocimum tenuiflorum [Rastogi 2013]
- expressed as fusion protein with stilbene synthase in Saccharomyces cerevisiae and Escherichia coli BL21(DE3) cells; Arabidopsis thaliana [Guo 2017]
- expressed in Escherichia coli; Arabidopsis thaliana [Mori 2021]
- expressed in Escherichia coli as His-tag fusion protein; Glycine max, Pinus taeda, Populus tremuloides [Lindermayr 2002, Harding 2002]
- expressed in Escherichia coli as His-tag fusion protein and in native form; Arabidopsis thaliana [Ehlting 1999]
- expressed in Escherichia coli BL21(DE3) cells; Physcomitrium patens, Peucedanum praeruptorum, Plagiochasma appendiculatum, Oryza sativa Japonica Group, Petroselinum crispum [Silber 2008, Liu 2017, Gao 2015, Zang 2019]
- expressed in Escherichia coli M15 as His-tag fusion protein; Arabidopsis thaliana [Ehlting 2001]
- expressed in Escherichia coli M15[pRP4] as His-tag fusion protein; Arabidopsis thaliana [Stuible 2000]
- expressed in Escherichia coli Rosetta (DE3) cells; Nicotiana tabacum [Li 2015b]
- expressed in Escherichia coli Rosetta 2 (DE3) cells; Pinus taeda [Chen 2014]
- expressed in Escherichia coli strains DH5alpha and M15; Arabidopsis thaliana [Kienow 2008]
- expressed in Escherichia coli strains JM109 and BLR(DE3); Lithospermum erythrorhizon [Katsuyama 2008]
- expressed in Nicotiana tabacum roots; Populus tomentosa [Rao 2015]
- expressed in Saccharomyces cerevisiae; Ruta graveolens [Endler 2008]
- expressed in Sf9 cells using the baculovirus system; Populus trichocarpa x Populus deltoides [Allina 1998]
- expression in Escherichia coli as His-tag fusion protein; Glycine max [Lindermayr 2003]
- expression in Escherichia coli M15(pRP4); Arabidopsis thaliana [Stuible 2001]
- expression in Lactococcus lactis; Arabidopsis thaliana [Martinez-Cuesta 2005]
- expression in Saccharomyces cerevisiae and Escherichia coli strain BL21, co-expression with stilbene synthase, gene STS, from Vitis vinifera establishing an resveratrol expression system with 4-coumaric acid as precursor, biosynthetic pathway of resveratrol, overview; Nicotiana tabacum [Beekwilder 2006]
- expression in together with tyramine N-hydroxycinnamoyltransferase in Escherichia coli; Arabidopsis thaliana [Kang 2009]
- expression of GST-tagged isozyme Sa4CL1 in Escherichia coli; Sorbus aucuparia [Gaid 2011]
- expression of His-tagged wild-type and mutant enzymes in Escherichia coli, expression of wild-type and mutants in Saccharomyces cerevisiae expressing also the CHS gene; Solanum lycopersicum [Alberstein 2012]
- expression of His6-tagged isozyme Sa4CL2 in Escherichia coli; Sorbus aucuparia [Gaid 2011]
- expression of His6-tagged isozyme Sa4CL3 in Escherichia coli; Sorbus aucuparia [Gaid 2011]
- gene 4CL, DNA and amino acid sequence determination and analysis, expression in Escherichia coli strain JM105; Nicotiana tabacum [Yun 2006, Yun 2007]
- gene Os4CL1, DNA and amino acid sequence determination and analysis, gene structure and phylogenetic analysis; Oryza sativa [Gui 2011]
- gene Os4CL2, DNA and amino acid sequence determination and analysis, gene structure and phylogenetic analysis; Oryza sativa [Gui 2011]
- gene Os4CL3, DNA and amino acid sequence determination and analysis, gene structure and phylogenetic analysis; Oryza sativa [Gui 2011]
- gene Os4CL4, DNA and amino acid sequence determination and analysis, gene structure and phylogenetic analysis; Oryza sativa [Gui 2011]
- gene Os4CL5, DNA and amino acid sequence determination and analysis, gene structure and phylogenetic analysis; Oryza sativa [Gui 2011]
- gene R4CL, expression in Escherichia coli strain BL21; Oryza sativa [Lee 2007]

References:
[Barillas 1997] Barillas, W.; Beerhues, L. 3-Hydroxybenzoate:coenzyme A ligase and 4-coumarate:coenzyme A ligase from cultured cells of Centaurium erythraea (1997), Planta, 202, 112-116.
[Meng 1997] Meng, H.; Campbell, W.H. Facile enzymic synthesis of caffeoyl CoA (1997), Phytochemistry, 44, 605-608.
[Voo 1995] Voo, K.S.; Whetten, R.W.; O'Malley, D.M.; Sederoff, R.R. 4-Coumarate:coenzyme A ligase from loblolly pine xylem. Isolation characterization, and complementary DNA cloning (1995), Plant Physiol., 108, 85-97.
[Lindl 1973] Lindl, T.; Kreuzaler, F.; Hahlbrock, K. Synthesis of p-coumaryl coenzyme A with a partially purified p-coumarate:CoA ligase from cell suspension cultures of soybean (Glycine max) (1973), Biochim. Biophys. Acta, 302, 457-464.
[Gross 1974] Gross, G.G.; Zenk, M.H. Isolation and properties of hydroxycinnamate:CoA ligase from lignifying tissues of Forsythia (1974), Eur. J. Biochem., 42, 453-459.
[Knobloch 1975] Knobloch, K.H.; Hahlbrock, K. Isoenzymes of p-coumarate:CoA ligase from cell suspension cultures of Glycine max (1975), Eur. J. Biochem., 52, 311-320.
[Vance 1975] Vance, C.P.; Nambudiri, A.M.D.; Wat, C.K.; Towers, G.H.N. Isolation and properties of hydroxycinnamate:CoA ligase from Polyporus hispidus (1975), Phytochemistry, 14, 967-969.
[Knobloch 1977] Knobloch, K.H.; Hahlbrock, K. 4-Coumarate:CoA ligase from cell suspension cultures of Petroselinum hortense Hoffm. (1977), Arch. Biochem. Biophys., 184, 237-248.
[Wallis 1977] Wallis, P.J.; Rhodes, M.J.C. Multiple forms of hydroxycinnamate:CoA ligase in etiolated pea seedlings (1977), Phytochemistry, 16, 1891-1894.
[Lhderitz 1982] Lhderitz, T.; Schatz, G.; Grisebach, H. Enzymic synthesis of lignin precursors. Purification and properties of 4-coumarate:CoA ligase from cambial sap of spruce (Picia abies L.) (1982), Eur. J. Biochem., 123, 583-586.
[Grand 1983] Grand, C.; Boudet, A.; Boudet, A.M. Isoenzymes of hydroxycinnamate:CoA ligase from poplar stems. Properties and tissue distribution (1983), Planta, 158, 225-229.
[Kutsuki 1982] Kutsuki, H.; Shimada, M.; Higuchi, T. Distribution and roles of p-hydroxycinnamate:CoA ligase in lignin biosynthesis (1982), Phytochemistry, 21, 267-271.
[Feutry 1984b] Feutry, A.; Letouze, R. Properties of hydroxycinnamate:CoA ligase from stems of Salix babylonica cultured in vitro (1984), Phytochemistry, 23, 1557-1559.
[Lindermayr 2002] Lindermayr, C.; Mollers, B.; Fliegmann, J.; Uhlmann, A.; Lottspeich, F.; Meimberg, H.; Ebel, J. Divergent members of a soybean (Glycine max L.) 4-coumarate:coenzyme A ligase gene family (2002), Eur. J. Biochem., 269, 1304-1315.
[Stuible 2000] Stuible, H.; Buttner, D.; Ehlting, J.; Hahlbrock, K.; Kombrink, E. Mutational analysis of 4-coumarate:CoA ligase identifies functionally important amino acids and verifies its close relationship to other adenylate-forming enzymes (2000), FEBS Lett., 467, 117-122.
[Stuible 2001] Stuible, H.P.; Kombrink, E. Identification of the substrate specificity-conferring amino acid residues of 4-coumarate:coenzyme A ligase allows the rational design of mutant enzymes with new catalytic properties (2001), J. Biol. Chem., 276, 26893-26897.
[Lindermayr 2003] Lindermayr, C.; Fliegmann, J.; Ebel, J. Deletion of a single amino acid residue from different 4-coumarate:CoA ligases from soybean results in the generation of new substrate specificities (2003), J. Biol. Chem., 278, 2781-2786.
[Ehlting 1999] Ehlting, J.; Buttner, D.; Wang, Q.; Douglas, C.J.; Somssich, I.E.; Kombrink, E. Three 4-coumarate:coenzyme A ligases in Arabidopsis thaliana represent two evolutionarily divergent classes in angiosperms (1999), Plant J., 19, 9-20.
[Ehlting 2001] Ehlting, J.; Shin, J.J.; Douglas, C.J. Identification of 4-coumarate:coenzyme A ligase (4CL) substrate recognition domains (2001), Plant J., 27, 455-465.
[Allina 1998] Allina, S.M.; Pri-Hadash, A.; Theilmann, D.A.; Ellis, B.E.; Douglas, C.J. 4-Coumarate:coenzyme A ligase in hybrid poplar. Properties of native enzymes, cDNA cloning, and analysis of recombinant enzymes (1998), Plant Physiol., 116, 743-754.
[Harding 2002] Harding, S.A.; Leshkevich, J.; Chiang, V.L.; Tsai, C.J. Differential substrate inhibition couples kinetically distinct 4-coumarate: coenzyme A ligases with spatially distinct metabolic roles in quaking aspen (2002), Plant Physiol., 128, 428-438.
[Pietrowska-Borek 2003] Pietrowska-Borek, M.; Stuible, H.P.; Kombrink, E.; Guranowski, A. 4-Coumarate:coenzyme A ligase has the catalytic capacity to synthesize and reuse various (di)adenosine polyphosphates (2003), Plant Physiol., 131, 1401-1410.
[Schneider 2003] Schneider, K.; Hovel, K.; Witzel, K.; Hamberger, B.; Schomburg, D.; Kombrink, E.; Stuible, H.P. The substrate specificity-determining amino acid code of 4-coumarate:CoA ligase (2003), Proc. Natl. Acad. Sci. USA, 100, 8601-8606.
[Lu 2004] Lu, H.; Zhao, Y.L.; Jiang, X.N. Stable and specific expression of 4-coumarate:coenzyme A ligase gene (4CL1) driven by the xylem-specific Pto4CL1 promoter in the transgenic tobacco (2004), Biotechnol. Lett., 26, 1147-1152.
[Hamada 2004] Hamada, K.; Nishida, T.; Yamauchi, K.; Fukushima, K.; Kondo, R.; Tsutsumi, Y. 4-Coumarate:coenzyme A ligase in black locust (Robinia pseudoacacia) catalyses the conversion of sinapate to sinapoyl-CoA (2004), J. Plant Res., 117, 303-310.
[Martinez-Cuesta 2005] Martinez-Cuesta, M.C.; Gasson, M.J.; Narbad, A. Heterologous expression of the plant coumarate: CoA ligase in Lactococcus lactis (2005), Lett. Appl. Microbiol., 40, 44-49.
[Beekwilder 2006] Beekwilder, J.; Wolswinkel, R.; Jonker, H.; Hall, R.; de Vos, C.H.; Bovy, A. Production of resveratrol in recombinant microorganisms (2006), Appl. Environ. Microbiol., 72, 5670-5672.
[Soltani 2006a] Soltani, B.M.; Ehlting, J.; Douglas, C.J. Genetic analysis and epigenetic silencing of At4CL1 and At4CL2 expression in transgenic Arabidopsis (2006), Biotechnol. J., 1, 1124-1136.
[Lee 2007] Lee, Y.; Jeon, Y.; Lee, J.S.; Kim, B.; Lee, C.H.; Ahn, J. Enzymatic synthesis of phenolic CoAs using 4-coumarate:coenzyme A ligase (4CL) from rice (2007), Bull. Korean Chem. Soc., 28, 365-366.
[Chen 2006] Chen, J.Y.; Wen, P.F.; Kong, W.F.; Pan, Q.H.; Wan, S.B.; Huang, W.D. Changes and subcellular localizations of the enzymes involved in phenylpropanoid metabolism during grape berry development (2006), J. Plant Physiol., 163, 115-127.
[Yun 2006] Yun, M.S.; Chen, W.; Deng, F.; Kiyokawa, T.; Mametsuka, K.; Yogo, Y. An in vitro screening assay to discover novel inhibitors of 4-coumarate:CoA ligase (2006), Pest Manag. Sci., 62, 1065-1071.
[Yun 2007] Yun, M.S.; Chen, W.; Deng, F.; Yogo, Y. Propanil and swep inhibit 4-coumarate:CoA ligase activity in vitro (2007), Pest Manag. Sci., 63, 815-820.
[Sanchez 2006] Sanchez, J.P.; Ullman, C.; Moore, M.; Choo, Y.; Chua, N. Regulation of Arabidopsis thaliana 4-coumarate:coenzyme-A ligase-1 expression by artificial zinc finger chimeras (2006), Plant Biotechnol. J., 4, 103-114.
[Soltani 2006b] Soltani, B.M.; Ehlting, J.; Hamberger, B.; Douglas, C.J. Multiple cis-regulatory elements regulate distinct and complex patterns of developmental and wound-induced expression of Arabidopsis thaliana 4CL gene family members (2006), Planta, 224, 1239-1240.
[Kienow 2008] Kienow, L.; Schneider, K.; Bartsch, M.; Stuible, H.P.; Weng, H.; Miersch, O.; Wasternack, C.; Kombrink, E. Jasmonates meet fatty acids: functional analysis of a new acyl-coenzyme A synthetase family from Arabidopsis thaliana (2008), J. Exp. Bot., 59, 403-419.
[Katsuyama 2008] Katsuyama, Y.; Matsuzawa, M.; Funa, N.; Horinouchi, S. Production of curcuminoids by Escherichia coli carrying an artificial biosynthesis pathway (2008), Microbiology, 154, 2620-2628.
[Silber 2008] Silber, M.V.; Meimberg, H.; Ebel, J. Identification of a 4-coumarate:CoA ligase gene family in the moss, Physcomitrella patens (2008), Phytochemistry, 69, 2449-2456.
[Endler 2008] Endler, A.; Martens, S.; Wellmann, F.; Matern, U. Unusually divergent 4-coumarate:CoA-ligases from Ruta graveolens L (2008), Plant Mol. Biol., 67, 335-346.
[Kang 2009] Kang, K.; Park, M.; Park, S.; Kim, Y.S.; Lee, S.; Lee, S.G.; Back, K. Production of plant-specific tyramine derivatives by dual expression of tyramine N-hydroxycinnamoyltransferase and 4-coumarate:coenzyme A ligase in Escherichia coli (2009), Biotechnol. Lett., 31, 1469-1475.
[Cao 2010] Cao, S.; Hu, Z.; Zheng, Y.; Lu, B. Effect of BTH on anthocyanin content and activities of related enzymes in Strawberry after harvest (2010), J. Agric. Food Chem., 58, 5801-5805.
[Sun 2013] Sun, H.; Li, Y.; Feng, S.; Zou, W.; Guo, K.; Fan, C.; Si, S.; Peng, L. Analysis of five rice 4-coumarate:coenzyme A ligase enzyme activity and stress response for potential roles in lignin and flavonoid biosynthesis in rice (2013), Biochem. Biophys. Res. Commun., 430, 1151-1156.
[Li 2014] Li, Z.; Li, C.; Li, J.; Zhang, Y. Molecular cloning and functional characterization of two divergent 4-coumarate: coenzyme a ligases from Kudzu (Pueraria lobata) (2014), Biol. Pharm. Bull., 37, 113-122.
[Yuan 2014] Yuan, Y.; Yu, S.; Yu, J.; Zhan, Z.; Li, M.; Liu, G.; Wang, X.; Huang, L. Predicting the function of 4-coumarate:CoA Ligase (LJ4CL1) in Lonicera japonica (2014), Int. J. Mol. Sci., 15, 2386-2399.
[Gaid 2011] Gaid, M.M.; Scharnhop, H.; Ramadan, H.; Beuerle, T.; Beerhues, L. 4-Coumarate:CoA ligase family members from elicitor-treated Sorbus aucuparia cell cultures (2011), J. Plant Physiol., 168, 944-951.
[Rastogi 2013] Rastogi, S.; Kumar, R.; Chanotiya, C.S.; Shanker, K.; Gupta, M.M.; Nagegowda, D.A.; Shasany, A.K. 4-coumarate: CoA ligase partitions metabolites for eugenol biosynthesis (2013), Plant Cell Physiol., 54, 1238-1252.
[Alberstein 2012] Alberstein, M.; Eisenstein, M.; Abeliovich, H. Removing allosteric feedback inhibition of tomato 4-coumarate:CoA ligase by directed evolution (2012), Plant J., 69, 57-69.
[Chowdhury 2013] Chowdhury, M.; Choi, B.; Cho, B.; Kim, J.; Park, S.; Natarajan, S.; Lim, H.; Bae, H. Regulation of 4CL, encoding 4-coumarate: coenzyme a ligase, expression in kenaf under diverse stress conditions (2013), Plant OMICS, 6, 254-262.
[Gui 2011] Gui, J.; Shen, J.; Li, L. Functional characterization of evolutionarily divergent 4-coumarate:coenzyme a ligases in rice (2011), Plant Physiol., 157, 574-586.
[Hess 2011] Hess, V.; Vitt, S.; Müller, V. A caffeyl-coenzyme A synthetase initiates caffeate activation prior to caffeate reduction in the acetogenic bacterium Acetobacterium woodii (2011), J. Bacteriol., 193, 971-978.
[Liu 2017] Liu, T.; Yao, R.; Zhao, Y.; Xu, S.; Huang, C.; Luo, J.; Kong, L. Cloning, functional characterization and site-directed mutagenesis of 4-coumarate coenzyme A ligase (4CL) involved in coumarin biosynthesis in Peucedanum praeruptorum Dunn (2017), Front. Plant Sci., 8, 4-4 .
[Guo 2017] Guo, H.; Yang, Y.; Xue, F.; Zhang, H.; Huang, T.; Liu, W.; Liu, H.; Zhang, F.; Yang, M.; Liu, C.; Lu, H.; Zhang, Y.; Ma, L. Effect of flexible linker length on the activity of fusion protein 4-coumaroyl-CoA ligase-stilbene synthase (2017), Mol. Biosyst., 13, 598-606 .
[Gao 2015] Gao, S.; Yu, H.N.; Xu, R.X.; Cheng, A.X.; Lou, H.X. Cloning and functional characterization of a 4-coumarate CoA ligase from liverwort Plagiochasma appendiculatum (2015), Phytochemistry, 111, 48-58 .
[Chen 2014] Chen, H.Y.; Babst, B.A.; Nyamdari, B.; Hu, H.; Sykes, R.; Davis, M.F.; Harding, S.A.; Tsai, C.J. Ectopic expression of a loblolly pine class II 4-coumarate CoA ligase alters soluble phenylpropanoid metabolism but not lignin biosynthesis in Populus (2014), Plant Cell Physiol., 55, 1669-1678 .
[Rao 2015] Rao, G.; Pan, X.; Xu, F.; Zhang, Y.; Cao, S.; Jiang, X.; Lu, H. Divergent and overlapping function of five 4-coumarate/coenzyme A ligases from Populus tomentosa (2015), Plant Mol. Biol. Rep., 33, 841-854 .
[Li 2015b] Li, Z.; Nair, S.K. Structural basis for specificity and flexibility in a plant 4-coumarate CoA ligase (2015), Structure, 23, 2032-2042 .
[Mori 2021] Mori, T.; Wanibuchi, K.; Morita, H.; Abe, I. amide bond formation using 4-coumarate CoA ligase from Arabidopsis thaliana (2021), Chem. Pharm. Bull., 69, 717-720.
[Zang 2019] Zang, Y.; Zha, J.; Wu, X.; Zheng, Z.; Ouyang, J.; Koffas, M.A.G. In vitro naringenin biosynthesis from p-coumaric acid using recombinant enzymes (2019), J. Agric. Food Chem., 67, 13430-13436.